YtrA regulon
Lactobacillus brevis ATCC 367, RegPrecise 3

Biological process: Hypothetical ABC transporter
Regulator family: GntR/Others
Regulator locus tag: LVIS_0408
Regulog: YtrA - Lactobacillaceae
Regulator type: Transcription factor
Regulation mode: repressor
Size: 3 genes in 1 operons
Method: comparative genomics reconstruction; positions are relative to the first gene's start codon

Regulated operons:
Operon ytrA-ytrB-lp_0327
  Site: GTGTACTAGGTATAATAGTACAG at -60 (score 6.7)
  ytrA (LVIS_0408): Predicted transcriptional regulator, GntR family
  ytrB (LVIS_0409): Predicted ABC transporter, ATP-binding protein
  lp_0327 (LVIS_0410): Predicted ABC transporter, permease protein
